Pathway figure: Aerobic exercise promotes the expression of ATGL and attenuates inflammation to improve hepatic steatosis via lncRNA SRA
Paper: Aerobic exercise promotes the expression of ATGL and attenuates inflammation to improve hepatic steatosis via lncRNA SRA. Baoai Wu, et al. Sci Rep. 2022;12:5370. PMC8968712, F5
Automatic matches of the figure's words to Homo sapiens gene names (unchecked): AIMP2

Caption: Aerobic exercise via SRA improves hepatic steatosis description model. Aerobic exercise is closely linked to the reduction of intrahepatic lipid aggregation and inflammatory responses through the inhibition of SRA levels. Mechanistically, aerobic exercise may inhibit the transcriptional activity of FoxO1 by suppressing SRA expression, which leads to upregulation of ATGL expression. In addition, remission of inflammation was accompanied by significant alteration of inflammatory proteins and the P38/JNK signaling pathway.
